EC 1.1.1.185: L-glycol dehydrogenase (BRENDA)
Synonyms: glycol (nicotinamide adenine dinucleotide (phosphate)) dehydrogenase, L-(+)-glycol:NAD(P) oxidoreductase, L-glycol dehydrogenase (NAD+), L-glycol:NAD(P) dehydrogenase
BRENDA pathways: acetoin degradation
KEGG pathways: Butanoate metabolism
MetaCyc pathways: pyruvate fermentation to (R)-acetoin I

Protein in Gallus gallus: hen [Bernardo 1981, Burgos 1982, Prieto 1983]
Reaction and mechanism in Gallus gallus: an L-glycol + NAD(P)+ = a 2-hydroxycarbonyl compound + NAD(P)H + H+ (glyoxal reduction by enzyme form pI 7.2 follows ordered bi-bi mechanism in which the coenzyme is the first substrate to bind to the enzyme) [Burgos 1982, Prieto 1983]
Substrates and products in Gallus gallus: 2,3-pentanedione + NADH -> L-acetylethylcarbinol + NAD+ [Bernardo 1981, Prieto 1983]; diacetyl + NADH -> L-acetoin + NAD+ [Bernardo 1981, Prieto 1983]; ethyl pyruvate + NAD(P)H -> ethyl lactate [Bernardo 1981]; glyceraldehyde + NADPH + H+ <=> ? [Bernardo 1981]; glyoxal + NADPH + H+ <=> ? [Bernardo 1981, Prieto 1983]; methyl pyruvate + NAD(P)H -> ? [Bernardo 1981]; methylglyoxal + NADH -> L-lactaldehyde [Bernardo 1981, Prieto 1983]; not: acetaldehyde, monoketones, non-vicinal diketones, free ketoacids [Bernardo 1981]; R1-CO-CHOH-R2 + NAD(P)H <=> R1-CHOH-CHOH-R2 + NAD(P)+ (2-hydroxycarbonyl compound e.g. glycolaldehyde, glyceraldehyde, acetoin, acetylethylcarbinol, diacetylmethylcarbinol) [Bernardo 1981]; R1-CO-CHOH-R2 + NAD(P)H <=> R1-CHOH-CHOH-R2 + NAD(P)+ (much more efficient in dehydrogenase direction) [Bernardo 1981]; R1-CO-CO-R2 + NAD(P)H -> R1-CO-CHOH-R2 + NAD(P)+ (methylglyoxal, diacetyl, 2,3-pentanedione) [Bernardo 1981, Prieto 1983]; R1-CO-CO-R2 + NAD(P)H -> R1-CO-CHOH-R2 + NAD(P)+ (vicinal dicarbonyl: e.g. glyoxal) [Bernardo 1981, Prieto 1983]; R1-CO-CHOH-R2 + NAD(P)H <=> R1-CHOH-CHOH-R2 + NAD(P)+ [Burgos 1982]
Cofactors in Gallus gallus: no activity with alpha-NADH [Bernardo 1981]; NAD+ [Bernardo 1981, Burgos 1982]; NADH [Bernardo 1981, Burgos 1982, Prieto 1983]; NADPH [Bernardo 1981, Burgos 1982, Prieto 1983]
Inhibitors (-) in Gallus gallus: acetone (pI 7.2 form) [Burgos 1982, Prieto 1983]
KM in Gallus gallus: 0.026 mM for glyceraldehyde (pI 7.2 form) [Bernardo 1981]; 0.026 mM for glyceraldehyde (enzyme form of pI 7.2, at pH 7.0 and 25°C) [Bernardo 1981]; 0.029 mM for glyceraldehyde (pI 6.2 form) [Bernardo 1981]; 0.029 mM for glyceraldehyde (enzyme form of pI 6.2, at pH 7.0 and 25°C) [Bernardo 1981]; 0.053 mM for Glyoxal (pI 6.2 form) [Bernardo 1981]; 0.053 mM for Glyoxal (enzyme form of pI 6.2, at pH 7.0 and 25°C) [Bernardo 1981]; 0.06 mM for 2,3-Pentanedione (pI 7.2 form) [Bernardo 1981]; 0.097 mM for 2,3-Pentanedione (pI 6.2 form) [Bernardo 1981]; 0.098 mM for methylglyoxal (pI 6.2 form) [Bernardo 1981]; 0.102 mM for methylglyoxal (pI 7.2 form) [Bernardo 1981]; 0.109 mM for diacetyl (pI 7.2 form) [Bernardo 1981]; 0.38 mM for diacetyl (pI 6.2 form) [Bernardo 1981]; 0.411 mM for Glyoxal (pI 4.8 form) [Bernardo 1981]; 0.411 mM for Glyoxal (enzyme form of pI 4.8, at pH 7.0 and 25°C) [Bernardo 1981]; 0.522 mM for Glyoxal (pI 7.2 form) [Bernardo 1981]; 0.522 mM for Glyoxal (enzyme form of pI 7.2, at pH 7.0 and 25°C) [Bernardo 1981]; 0.566 mM for glyceraldehyde (pI 4.8 form) [Bernardo 1981]; 0.566 mM for glyceraldehyde (enzyme form of pI 4.8, at pH 7.0 and 25°C) [Bernardo 1981]; 0.675 mM for 2,3-Pentanedione (pI 4.8 form) [Bernardo 1981]; 2.013 mM for acetoin (pI 6.2 form) [Bernardo 1981]; 2.164 mM for acetoin (pI 4.8 form) [Bernardo 1981]; 2.59 mM for acetoin (pI 7.2 form) [Bernardo 1981]; 0.0022 mM for NADPH (with 2,3-pentanedione) [Prieto 1983]; 0.0024 mM for NADPH (with glyoxal) [Prieto 1983]; 0.0028 mM for NADPH (with methylglyoxal) [Prieto 1983]; 0.0031 mM for NADPH (with diacetyl) [Prieto 1983]; 0.035 mM for 2,3-Pentanedione [Prieto 1983]; 0.09 mM for methylglyoxal (pI 7.2 form) [Prieto 1983]; 0.12 mM for diacetyl (pI 7.2 form) [Prieto 1983]; 0.41 mM for Glyoxal (pI 7.2 form) [Prieto 1983]
Specific activity in Gallus gallus: 0.4 µmol/min/mg [Burgos 1982]
Source tissue in Gallus gallus: muscle [Bernardo 1981, Burgos 1982, Prieto 1983]
Molecular weight in Gallus gallus: 28000 Da (gel filtration) [Bernardo 1981]
pH optimum in Gallus gallus: 5-6.6 [Bernardo 1981, Burgos 1982]
Temperature optimum in Gallus gallus: 25 °C (assay at) [Bernardo 1981, Burgos 1982]
pH stability in Gallus gallus: 7 (very stable in both water and low molarity buffers of pH 7 at 0-4°C) [Bernardo 1981, Burgos 1982]
Stability in Gallus gallus: easily inactivated in high molarity buffers [Bernardo 1981, Burgos 1982]; very stable in both water and low molarity buffers of pH 7 at 0-4°C [Bernardo 1981, Burgos 1982]
Storage in Gallus gallus: -18°C, enzyme at any stage of purification [Bernardo 1981, Burgos 1982]
Purification in Gallus gallus: 3 enzyme forms: pI 7.2, pI 6.2 and pI 4.8 [Bernardo 1981, Burgos 1982]

Protein in Klebsiella aerogenes: studied in [Carballo 1993]
Reaction and mechanism in Klebsiella aerogenes: an L-glycol + NAD(P)+ = a 2-hydroxycarbonyl compound + NAD(P)H + H+ (ordered bi-bi-mechanism, coenzyme binds as first substrate to the enzyme) [Carballo 1993]
Substrates and products in Klebsiella aerogenes: 2,3-pentanedione + NADH => L-acetylethylcarbinol + NAD+ [Carballo 1993]; diacetyl + NADH => L-acetoin + NAD+ [Carballo 1993]; ethyl pyruvate + NAD(P)H -> ethyl lactate [Carballo 1993]; methylglyoxal + NADH => L-lactaldehyde [Carballo 1993]; R1-CO-CHOH-R2 + NAD(P)H <=> R1-CHOH-CHOH-R2 + NAD(P)+ (2-hydroxycarbonyl compound e.g. glycolaldehyde, glyceraldehyde, acetoin, acetylethylcarbinol, diacetylmethylcarbinol) [Carballo 1993]; R1-CO-CHOH-R2 + NAD(P)H <=> R1-CHOH-CHOH-R2 + NAD(P)+ (much more efficient in dehydrogenase direction) [Carballo 1993]; R1-CO-CO-R2 + NAD(P)H => R1-CO-CHOH-R2 + NAD(P)+ (methylglyoxal, diacetyl, 2,3-pentanedione) [Carballo 1993]
Cofactors in Klebsiella aerogenes: NAD+ [Carballo 1993]; NADH [Carballo 1993]
Inhibitors (-) in Klebsiella aerogenes: acetone (uncompetitive for NADH) [Carballo 1993]; L-acetoin (probably all L(+)-alpha-hydroxycarbonyls products inhibit uncompetitively at non-saturated concentrations) [Carballo 1993]; NAD+ (competitive inhibition for NADH) [Carballo 1993]
KM in Klebsiella aerogenes: 0.006 mM for NADH (with ethyl pyruvate) [Carballo 1993]; 0.0062 mM for NADH (with 2,3-pentadione) [Carballo 1993]; 0.0088 mM for NADH (with diacetyl) [Carballo 1993]; 0.0097 mM for NADH (with methylglyoxal) [Carballo 1993]; 1.5 mM for diacetyl [Carballo 1993]; 10 mM for 2,3-Pentanedione [Carballo 1993]; 22 mM for ethyl pyruvate [Carballo 1993]; 90 mM for methylglyoxal [Carballo 1993]
pH optimum in Klebsiella aerogenes: 7 (assay at) [Carballo 1993]
Temperature optimum in Klebsiella aerogenes: 25 °C (assay at) [Carballo 1993]
Names used in Klebsiella aerogenes: L-glycol dehydrogenase (NAD+) [Carballo 1993]

References:
[Bernardo 1981] Bernardo, A.; Burgos, J.; Martin, R. Purification and some properties of L-glycol dehydrogenase from hens muscle (1981), Biochim. Biophys. Acta, 659, 189-198.
[Burgos 1982] Burgos, J.; Sarmiento, R.M. L-Glycol dehydrogenase from hen muscle (1982), Methods Enzymol., 89, 523-526.
[Prieto 1983] Prieto, J.G.; Sarmiento, R.M.; Burgos, J. Kinetics of alpha-dicarbonyls reduction by L-glycol dehydrogenase from hen muscle (1983), Arch. Biochem. Biophys., 224, 372-377.
[Carballo 1993] Carballo, J.; Bernardo, A.; Prieto, M.J.G.; Sarmiento, R.M. Kinetics of alpha-dicarbonyls reduction by L-glycol dehydrogenase (NAD+) from Enterobacter aerogenes (1993), Ital. J. Biochem., 42, 79-89.